EC 1.1.1.332, chanoclavine-I dehydrogenase (SABIO-RK enzyme)
Class: Oxidoreductases > Acting on the CH-OH group of donors > With NAD(+) or NADP(+) as acceptor

Reactions measured:
- NAD+ + Chanoclavine-I <-> NADH + H+ + Chanoclavine-I aldehyde